Pathway: L-methionine biosynthesis via salvage pathway
Organism: Methylobacterium nodulans (strain LMG 21967 / CNCM I-2342 / ORS 2060)

Class: Amino-acid biosynthesis

Sub-pathway: L-methionine from S-methyl-5-thio-alpha-D-ribose 1-phosphate
Step 1 of 6: Methylthioribose-1-phosphate isomerase, gene mtnA (Mnod_6703), UniProt B8IEX1, EC 5.3.1.23
  5-(methylsulfanyl)-alpha-D-ribose 1-phosphate = 5-(methylsulfanyl)-D-ribulose 1-phosphate [RHEA:19989]
  Evidence for the pathway: by sequence model
